Reaction: H2O + AVQSKPPSKRDPPKKHTD <-> TD + AVQSKPPSKRDPPKKH (SABIO-RK)
MetaNetX Reaction: MNXR130752

Solanum lycopersicum: Acting on peptide bonds (peptide hydrolases) (EC 3.4), sbt3 (O82777). Source: The protease-associated domain and C-terminal extension are required for zymogen processing, sorting within the secretory pathway, and activity of tomato subtilase 3 (SlSBT3) (PMID 19332543).
  AVQSKPPSKRDPPKKHTD + H2O => AVQSKPPSKRDPPKKH + TD; rate law Michaelis-Menten; recombinant; pH 8, 25 °C; kcat/Km(AVQSKPPSKRDPPKKHTD) 740 M^-1 s^-1, Km(AVQSKPPSKRDPPKKHTD) 5.35e-05 ± 7e-06 M, concentration(unknown compound) 0.024 mg/ml, concentration(AVQSKPPSKRDPPKKHTD) 2.5e-06 to 0.0002 M, Vmax 2.383e-12 ± 1.167e-13 mol/s